5alpha-Cholestan-3-one
KEGG compound C03238

[Properties]
  Formula: C27H46O
  Exact mass: 386.3549
  Mol weight: 386.65

[Reactions]
  5alpha-Cholestan-3-one + NADP+ <=> Cholest-4-en-3-one + NADPH + H+ (R02610, EC 1.3.1.22)

[Classification]
  Lipids > ST  Sterol lipids > ST01 Sterols > ST0101 Cholesterol and derivatives

[Cross-references]
  CAS: 566-88-1
  PubChem: 6108
  LIPIDMAPS: LMST01010174
  NIKKAJI: J149.976I
